Reaction: a 7,8-dihydrofolate (MNXM1101092) + NADPH (MNXM738702) = a tetrahydrofolate (MNXM13027) + NADP(+) (MNXM5)
Not balanced or not checked.
Compounds:
- a 7,8-dihydrofolate (MNXM1101092; metacycM:DIHYDROFOLATE-GLU-N), C19H19N7O5*, charge -1, SMILES [*]C(=O)CC[C@H](NC(=O)C1=CC=C(NCC2=NC3=C(N=C(N)NC3=O)NC2)C=C1)C(=O)[O-]
- NADPH (MNXM738702; chebi:57783), C21H26N7O17P3, charge -4, SMILES NC(=O)C1=CN([C@@H]2O[C@H](COP(=O)([O-])OP(=O)([O-])OC[C@H]3O[C@@H](N4C=NC5=C4N=CN=C5N)[C@H](OP(=O)([O-])[O-])[C@@H]3O)[C@@H](O)[C@H]2O)C=CC1
- a tetrahydrofolate (MNXM13027; metacycM:THF-GLU-N), C19H21N7O5*, charge -1, SMILES [*]C(=O)CC[C@H](NC(=O)C1=CC=C(NC[C@H]2CNC3=C(N2)C(=O)NC(N)=N3)C=C1)C(=O)[O-]
- NADP(+) (MNXM5; chebi:58349), C21H25N7O17P3, charge -3, SMILES NC(=O)C1=CC=C[N+]([C@@H]2O[C@H](COP(=O)([O-])OP(=O)([O-])OC[C@H]3O[C@@H](N4C=NC5=C4N=CN=C5N)[C@H](OP(=O)([O-])[O-])[C@@H]3O)[C@@H](O)[C@H]2O)=C1

The same reaction in each source database:
- MetaCyc: a tetrahydrofolate + NADP+ <= a 7,8-dihydrofolate + NADPH + H+
- ModelSEED: NADP + THF-GLU-N = NADPH + H+ + DIHYDROFOLATE-GLU-N

Names: dihydrofolate reductase
EC numbers: 1.5.1.3 (dihydrofolate reductase)
Source identifiers: MetaCyc DIHYDROFOLATEREDUCT-RXN, ModelSEED rxn41508
MetaNetX MNXR115841
